Il17f: innate immunity interactions
Curated in InnateDB. Organism: Mus musculus.

Ep300 physically associates with Il17f promoter (physical association; Il17f DNA). chromatin immunoprecipitation assay, T-helper 17 cell, spleen, PMID 24486067
Etv5 physically associates with Il17f promoter (physical association; Il17f DNA). chromatin immunoprecipitation assay, T-helper 17 cell, spleen, PMID 24486067
Stat3 physically associates with Il17f promoter (physical association; Il17f DNA). chromatin immunoprecipitation array, T-helper 17 cell, spleen, PMID 20493732